Immunological and physiopathological approach of COVID-19 in pregnancy
Immunological and physiopathological approach of COVID-19 in pregnancy. Raquel Ferrer-Oliveras, et al. Arch Gynecol Obstet. 2021;304(1):39-57. PMC8093597, F2

SARS-CoV 2 infection in pregnancy: hypothetical pathogenic pathways in endothelial cells. The figure represents all molecular pathogenic pathways tha may happen when SARS-CoV-2 infects endothelial cells in context of pregnancy, including the fetal-maternal interface endothelial cells. The mechanism of SARS-CoV-2 human cell entry is possible as the Spike protein (S protein) on the envelope binds to the cell membrane glycoprotein angiotensin converting enzyme (ACE) homolog 2 (ACE2), which is involved in the renin–angiotensin–aldosterone system (RAS). The S protein is cleaved into S1 and S2, which enhance ACE2 and TMPRSS2, respectively. The binding induces competitive inhibition, causing ACE2 downregulation and shedding, reducing Ang- 1–7 synthesis while shifting to an increase of ACE1 activity, increasing Ang II and turning to vasoconstriction, inflammation and vascular permeability. After entering the cells, the viral RNA genome is released into the cytoplasm and is translated into polyproteins and structural proteins, after which the viral genome begins to replicate.The mature virion enters the endosome and interacts with toll-like receptors (TLR) from the immune cells to stimulate downstream inflammatory and clot pathways. The viral nuclear integration could induce protein expression in the infected cells that would contribute to enhance the inflammatory response and cell damage both directly and indirectly, increasing pro-coagulant tissue factor and inflammatory cell adhesion and attraction proteins (E-selectine, ICAM,VCAM), as well as reducing HO/CO or NOs that would contribute to vasocontriction, tissular hypoxia and underperfusion. The primarly inflammatory responses are driven by the innate immune system activation consisting in a massive invasion of neutrophils, monocytes and macrophages that release different proinflammatory cytokines and other proteins and molecules responsible to induce cell apoptosis and pyroptosis, leading to a different grade of tissue and organ damage. Simultaneoulsy, adaptive immune system comes on the scene through antigen-dependent lymphocyte activation by antigen presenting cells (APC) bearing viral antigenic peptides on human leukocyte antigens (HLA) molecules. APC-viral antigen complexes are recognized by virus-specific B and T cells (mainly CD8+) secreting, at different times, Th1 profile cytokines, which, reinforce previous inflammation, as well as Th2 adaptive humoral response by typical viral- induced pattern of neutralizing antibodies (Nab) IgM and IgG. In some cases, the appearance of Nab not only cannot limit viral replication, but trigger an hyperimmune response, owing to antibody dependent enhancement inflammatory pathways (ADE) that perpetuate responses from macrophages and Th1-lymphocyte, releasing a cytokine storm composed by IFN-α, IFN-γ, IL-1β, IL-2,IL-6, IL-12, IL-8, TNF-α etc. and more pro-inflammatory proteins like monocyte chemoattractant protein 1 (MCP1), macrophage inflammatory protein 1 alpha (MIP-1α), or MMP(tissue matrix metalloprotease). Additionally, these secondary inflammatory responses include antibody-dependent cell-mediated cytotoxicity, Ag-Ab immuncomplexes-mediated inflammatory pathways, including transient aPL-, and complement pathway hyperactivation that contributes to increasing tissue damage and hypoxia by releasing antiagiogenic factors (sFLT-1, sENG) and inducing platelet aggregation and clot cascade hiperactivation leading to thrombotic events

Text mining of the figure suggests these Homo sapiens genes: CD4, APC, SELL, TMPRSS2, ACE2
Text mining of the figure suggests these Mus musculus genes: Cd4, Apc, ag, Sell, Tmprss2, Ace2
